EC 3.4.14.5: dipeptidyl-peptidase IV (BRENDA) (part 33 of 33)
Reaction: release of an N-terminal dipeptide, Xaa-Yaa-/-Zaa-, from a polypeptide, preferentially when Yaa is Pro, provided Zaa is neither Pro nor hydroxyproline

Protein in Gloydius brevicaudus: DPP4b (Q75S82), DPP4a (Q75S83) (DPP4b (Q75S82): dipeptidylpeptidase 4b; DPP4a (Q75S83): dipeptidylpeptidase 4a) [Owaga 2006]
Substrates and products in Gloydius brevicaudus: Gly-Pro-4-methylcoumarin 7-amide + H2O -> Gly-Pro + 7-amino-4-methylcoumarin [Owaga 2006]; Lys-Ala-4-methylcoumarin 7-amide + H2O -> Lys-Ala + 7-amino-4-methylcoumarin (8.7% of the activity with Pro-4-methylcoumarin 7-amide) [Owaga 2006]; Phe-Pro-4-methylcoumarin 7-amide + H2O -> Phe-Pro + 7-amino-4-methylcoumarin (108.6% of the activity with Pro-4-methylcoumarin 7-amide) [Owaga 2006]
Inhibitors (-) in Gloydius brevicaudus: diisopropylfluorophosphate (1 mM, complete inhibition; 1 mM, complete inhibition) [Owaga 2006]; no inhibition by 5 mM EDTA or 0.005 mg/ml leupeptin; no inhibition by 5 mM EDTA or 0.005 mg/ml leupeptin [Owaga 2006]
Specific activity in Gloydius brevicaudus: 0.0598 µmol/min/mg [Owaga 2006]
Source tissue in Gloydius brevicaudus: venom [Owaga 2006]
Subunits in Gloydius brevicaudus: x * 116000, SDS-PAGE [Owaga 2006]
Molecular weight in Gloydius brevicaudus: 116000 Da (x * 116000, SDS-PAGE) [Owaga 2006]
pH optimum in Gloydius brevicaudus: 8.5 [Owaga 2006]
Thermal stability in Gloydius brevicaudus: 50 °C (stable up to) [Owaga 2006]
Purification in Gloydius brevicaudus: partial [Owaga 2006]
Names used in Gloydius brevicaudus: dipeptidylpeptidase 4a [Owaga 2006]; dipeptidylpeptidase 4b [Owaga 2006]

Protein in Cavia porcellus: studied in [Kudo 1985]
Substrates and products in Cavia porcellus: Gly-Pro-4-methylcoumarin 7-amide + H2O -> Gly-Pro + 7-amino-4-methylcoumarin [Kudo 1985]; Lys-Ala-4-methylcoumarin 7-amide + H2O -> Lys-Ala + 7-amino-4-methylcoumarin [Kudo 1985]; Phe-Pro-4-methylcoumarin 7-amide + H2O -> Phe-Pro + 7-amino-4-methylcoumarin [Kudo 1985]
Inhibitors (-) in Cavia porcellus: diisopropyl fluorophosphate [Kudo 1985]; Diprotin A [Kudo 1985]
KM in Cavia porcellus: 0.2 mM for Gly-Pro-7-amido-4-methylcoumarin [Kudo 1985]
Localisation in Cavia porcellus: cytoplasmic membrane [Kudo 1985]; cytosol [Kudo 1985]
Source tissue in Cavia porcellus: leukocyte (casein-induced, intraperitoneal polymorphonuclear) [Kudo 1985]
Subunits in Cavia porcellus: dimer (2 * 158000, SDS-PAGE) [Kudo 1985]
Molecular weight in Cavia porcellus: 158000 Da (2 * 158000, SDS-PAGE) [Kudo 1985]; 360000 Da (gel filtration) [Kudo 1985]
pH optimum in Cavia porcellus: 7.2 [Kudo 1985]

Protein in Drosophila melanogaster: studied in [Chihara 2005]
Natural substrates and products in Drosophila melanogaster: the omega gene product is a modifier of larval cuticle protein 5 and its alleles in the third instar of Drosophila melanogaster [Chihara 2005]
Substrates and products in Drosophila melanogaster: Gly-Pro-4-nitroanilide + H2O -> Gly-Pro + 4-nitroaniline [Chihara 2005]; Gly-Pro-beta-naphthylamide + H2O -> Gly-Pro + beta-naphthylamine [Chihara 2005]
Inhibitors (-) in Drosophila melanogaster: PMSF (2.5 mM, 78% loss of activity) [Chihara 2005]; ZnCl2 (2 mM, complete inhibition) [Chihara 2005]
Localisation in Drosophila melanogaster: membrane [Chihara 2005]; soluble [Chihara 2005]
Source tissue in Drosophila melanogaster: larva [Chihara 2005]
pH optimum in Drosophila melanogaster: 8.5 [Chihara 2005]
Purification in Drosophila melanogaster: partial [Chihara 2005]
Names used in Drosophila melanogaster: omega DPPIV [Chihara 2005]; omega enzyme [Chihara 2005]; omega gene product (one of five putative DPP IV genes) [Chihara 2005]

Protein in Capra hircus: studied in [Mittal 2005]
Substrates and products in Capra hircus: Gly-Pro-4-methoxy-beta-naphthylamide + H2O -> Gly-Pro + 4-methoxy-beta-naphthylamine [Mittal 2005]
KM in Capra hircus: 0.5 mM for Gly-Pro-4-methoxy-beta-naphthylamide (soluble enzyme) [Mittal 2005]; 1 mM for Gly-Pro-4-methoxy-beta-naphthylamide (enzyme immobilized on Ca alginate beads) [Mittal 2005]
Source tissue in Capra hircus: brain [Mittal 2005]
pH optimum in Capra hircus: 8 (hydrolysis of Gly-Pro-4-methoxy-beta-naphthylamide, soluble enzyme) [Mittal 2005]; 8.5 (hydrolysis of Gly-Pro-4-methoxy-beta-naphthylamide, enzyme immobilized on Ca alginate beads) [Mittal 2005]
pH stability in Capra hircus: the enzyme immobilized on Ca alginate beads shows enhanced stability in acidic as well as alkaline environments in comparison to the free enzyme [Mittal 2005]
Thermal stability in Capra hircus: thermal stability is not altered after immobilization on Ca alginate beads [Mittal 2005]
Stability in Capra hircus: the enzyme immobilized on Ca alginate beads shows enhanced stability in acidic as well as alkaline environments in comparison to the free enzyme. Thermal stability is not altered after immobilization on Ca alginate beads [Mittal 2005]
Names used in Capra hircus: dipeptidylpeptidase IV [Mittal 2005]; DPP IV [Mittal 2005]

Protein in Macaca fascicularis: studied in [Lee 2008, Kadar 2009]
Substrates and products in Macaca fascicularis: L-Ala-L-Pro-7-amido-4-methylcoumarin + H2O -> L-Ala-L-Pro + 7-amino-4-methylcoumarin [Lee 2008]
Inhibitors (-) in Macaca fascicularis: alogliptin (nanomolar inhibitor of DPP-4, i.e. 2-[[6-[(3R)-3-amino-1-piperidinyl]-3,4-dihydro-3-methyl-2,4-dioxo-1(2H)-pyrimidinyl]methyl]benzonitrile monobenzoate, exhibits 10000fold selectivity for DPP-4 over the closely related serine proteases DPP-2, DPP-8, DPP-9, fibroblast activation protein/seprase, prolyl endopeptidase, and tryptase, about 15% inhibition of DPP-4 24 h after treatment with 3 mg/kg alogliptin) [Lee 2008]; sitagliptin ((2R)-4-oxo-4-[3-(trifluoromethyl)-5,6-dihydro[1,2,4]triazolo[4,3-a]pyrazin-7(8H)-yl]-1-(2,4,5-trifluorophenyl)butan-2-amine) [Lee 2008]; vildagliptin (i.e. 1-[[(3-hydroxy-1-adamantyl)amino]acetyl]-2-cyano-(S)-pyrrolidine) [Lee 2008]; PF-00734200 (i.e. 3,3-(difluoropyrrolidin-1-yl)-((2S,4S)-4-(4-(pyrimidin-2-yl) piperazin-1-yl)pyrrolidin-2-yl)methanone, inhibitor of dipeptidyl peptidase IV for the treatment of diabetic complications and other disorders) [Kadar 2009]
Source tissue in Macaca fascicularis: blood plasma [Lee 2008]; serum [Kadar 2009]
Names used in Macaca fascicularis: dipeptidyl peptidase-4 [Lee 2008]; DPP-4 [Lee 2008]; dipeptidyl peptidase IV [Kadar 2009]; DPP-IV [Kadar 2009]

Protein in Ustilago maydis: studied in [Juarez-Montiel 2014]
Substrates and products in Ustilago maydis: L-Pro-4-nitroanilide + H2O -> L-Pro + 4-nitroaniline [Juarez-Montiel 2014]
Inhibitors (-) in Ustilago maydis: pefabloc [Juarez-Montiel 2014]; phenylmethylsulfonyl fluoride [Juarez-Montiel 2014]
Molecular weight in Ustilago maydis: 125000 Da (SDS-PAGE) [Juarez-Montiel 2014]
pH optimum in Ustilago maydis: 6 (recombinant protein) [Juarez-Montiel 2014]; 6.9 (native protein) [Juarez-Montiel 2014]
Temperature optimum in Ustilago maydis: 40 °C [Juarez-Montiel 2014]
Thermal stability in Ustilago maydis: 5-40 °C (stable for 60 min) [Juarez-Montiel 2014]
Cloning in Ustilago maydis: expressed in Pichia pastoris [Juarez-Montiel 2014]
Names used in Ustilago maydis: dapUm [Juarez-Montiel 2014]; X-prolyl-dipeptidyl aminopeptidase [Juarez-Montiel 2014]

Protein in Alligator mississippiensis: studied in [Merchant 2009]
Substrates and products in Alligator mississippiensis: L-Pro-L-Ala-7-amido-4-trifluoromethylcoumarin + H2O -> L-Pro-L-Ala + 7-amino-4-trifluoromethylcoumarin [Merchant 2009]
Inhibitors (-) in Alligator mississippiensis: Diprotin A (specific DPP4 inhibitor) [Merchant 2009]
Localisation in Alligator mississippiensis: cell surface [Merchant 2009]
Source tissue in Alligator mississippiensis: blood (DPP4 activity is higher in whole blood than in the blood plasma) [Merchant 2009]; blood plasma (DPP4 activity is higher in whole blood than in the blood plasma) [Merchant 2009]
Thermal stability in Alligator mississippiensis: 5-40 °C (the alligator DPP4 plasma activity at 5°C represents only 25.6% of the activity at 40°C, while the DPP4 activity in whole blood at 5°C is 67.4% of the total activity observed at 40°C) [Merchant 2009]
Names used in Alligator mississippiensis: CD26 [Merchant 2009]; dipeptidyl peptidase IV [Merchant 2009]; DPP4 [Merchant 2009]

Protein in Crocodylus acutus: American crocodile [Merchant 2010]
Substrates and products in Crocodylus acutus: L-Ala-L-Pro-7-amido-4-trifluoromethylcoumarin + H2O -> L-Ala-L-Pro + 7-amino-4-trifluoromethylcoumarin [Merchant 2010]
Inhibitors (-) in Crocodylus acutus: Diprotin A (specific inhibitor of DPP4 activity, diprotin A is L-LeuL-Pro-L-Leu, coincubation of a 0.5, 1, 2, 5, and 10fold concentration of diprotin A (relative to the L-Ala-L-Pro-7-amido-4-trifluoromethylcoumarin substrate concentration) results in 52, 71, 77, 86, and 89% reduction in DPP4 activity, respectively) [Merchant 2010]
KM in Crocodylus acutus: 0.0147 mM for L-Ala-L-Pro-7-amido-4-trifluoromethylcoumarin (in 100 mM Tris-HCl, pH 7.4) [Merchant 2010]
Source tissue in Crocodylus acutus: serum [Merchant 2010]
Temperature range in Crocodylus acutus: 5-40 °C (the activity exhibits a nearly linear increase with temperature over 5-40°C) [Merchant 2010]
Names used in Crocodylus acutus: CD26 [Merchant 2010]; dipeptidyl peptidase IV [Merchant 2010]; DPP4 [Merchant 2010]

Protein in Pseudoxanthomonas mexicana: dap4 (Q6F3I7) [Roppongi 2018]
Substrates and products in Pseudoxanthomonas mexicana: Gly-L-Pro-7-amido-4-methylcoumarin + H2O -> Gly-L-Pro + 7-amino-4-methylcoumarin [Roppongi 2018]
KM in Pseudoxanthomonas mexicana: 0.0194 mM for Gly-L-Pro-7-amido-4-methylcoumarin (pH 8.0, 25°C) [Roppongi 2018]
kcat in Pseudoxanthomonas mexicana: 19.2 s-1 for Gly-L-Pro-7-amido-4-methylcoumarin (pH 8.0, 25°C) [Roppongi 2018]
kcat/KM in Pseudoxanthomonas mexicana: 989 mM-1 s-1 for Gly-L-Pro-7-amido-4-methylcoumarin (pH 8.0, 25°C) [Roppongi 2018]
Subunits in Pseudoxanthomonas mexicana: dimer (2 * 82000, calculated from sequence and crystallization data) [Roppongi 2018]
Crystal structure in Pseudoxanthomonas mexicana: structures of free form and in complexes with dipeptides Lys-Pro or Ile-Pro as well as with a non-peptidyl inhibitor at 1.90 to 2.47 A resolution. Acyl-enzyme intermediates are observed for the dipeptide complexes, whereas tetrahedral intermediates are reported for the oligopeptide complexes of mammalian DPP IVs [Roppongi 2018]; to 1.9 A resolution, in complex with peptide in complex with the tripeptide Lys-Pro-Tyr [Roppongi 2018]
Cloning in Pseudoxanthomonas mexicana: expression in Escherichia coli [Roppongi 2018]

Natural substrates and products in Lactococcus lactis subsp. cremoris: possible role of the enzyme seems to match the high Pro content of beta-casein [Kiefer-Partsch 1989]
Substrates and products in Lactococcus lactis subsp. cremoris: Ala-Pro-4-nitroanilide + H2O -> Ala-Pro + 4-nitroaniline [Kiefer-Partsch 1989]; beta-casein + H2O -> ? (cleavage of the proline-rich sequence) [Kiefer-Partsch 1989]; Gly-Pro-4-nitroanilide + H2O -> Gly-Pro + 4-nitroaniline [Kiefer-Partsch 1989, Yan 1992]; Ala-Ala-4-nitroanilide + H2O -> Ala-Ala + 4-nitroaniline [Yan 1992]; Arg-Pro-4-nitroanilide + H2O -> Arg-Pro + 4-nitroaniline [Yan 1992]; beta-casomorphin + H2O -> ? [Yan 1992]; Gly-L-Pro-L-Ala + H2O -> Gly-L-Pro + L-Ala [Yan 1992]

Protein in Histoplasma capsulatum: studied in [Cooper 2009]
Substrates and products in Histoplasma capsulatum: Gly-4-nitroanilide + H2O -> Gly + 4-nitroaniline [Cooper 2009]
Inhibitors (-) in Histoplasma capsulatum: Diprotin A (DppIV-specific inhibitor) [Cooper 2009]; H-Glu-(NHO-Bz)-Pyr (DppIV-specific inhibitor) [Cooper 2009]
Names used in Histoplasma capsulatum: dipeptidyl peptidase IV [Cooper 2009]; DPPIV [Cooper 2009]; DppIVA (isozyme) [Cooper 2009]; DppIVB (isozyme) [Cooper 2009]

Protein in Streptococcus thermophilus ACA-DC 4: ACA-DC 4 [Tsakalidou 1997]
Substrates and products in Streptococcus thermophilus ACA-DC 4: Arg-4-nitroanilide + H2O -> Arg + 4-nitroaniline (2% of the activity with Gly-Pro-4-nitroanilide) [Tsakalidou 1997]; Arg-Pro-4-nitroanilide + H2O -> Arg-Pro + 4-nitroaniline (55% of the activity with Gly-Pro-4-nitroanilide) [Tsakalidou 1997]; Gly-Pro-4-nitroanilide + H2O -> Gly-Pro + 4-nitroaniline [Tsakalidou 1997]; Gly-Pro-Arg-Pro + H2O -> ? (as active as with Gly-Pro-4-nitroanilide) [Tsakalidou 1997]; Phe-4-nitroanilide + H2O -> Phe + 4-nitroaniline (7% of the activity with Gly-Pro-4-nitroanilide) [Tsakalidou 1997]

Protein in Lactobacillus helveticus LHE-511: LHE-511 [Miyakawa 1994]
Substrates and products in Lactobacillus helveticus LHE-511: Ala-Ala-4-nitroanilide + H2O -> Ala-Ala + 4-nitroaniline [Miyakawa 1994]; Ala-Pro-4-nitroanilide + H2O -> Ala-Pro + 4-nitroaniline [Miyakawa 1994]; Arg-Pro-4-nitroanilide + H2O -> Arg-Pro + 4-nitroaniline [Miyakawa 1994]; Gly-Pro-4-nitroanilide + H2O -> Gly-Pro + 4-nitroaniline [Miyakawa 1994]; Gly-Pro-Arg + H2O -> Gly-Pro + Arg [Miyakawa 1994]

Protein in Oryctolagus cuniculus: studied in [Cejkova 2004]
Substrates and products in Oryctolagus cuniculus: Gly-Pro-7-amido-4-trifluoromethyl coumarin + H2O -> Gly-Pro + 7-amino-4-trifluoromethyl coumarin [Cejkova 2004]
Source tissue in Oryctolagus cuniculus: cornea (in contrast to the normal cornea where DPPIV activity is absent and the tear fluid where it is low, during continuous wearing of contact lenses or repeated irradiation of the cornea with UVB rays, slight DPPIV activity appeared first in the superficial layers of the corneal epithelium, while later increased activity is present in the whole epithelium.This parallels elevated DPPIV activity in the tear fluid) [Cejkova 2004]; tear (in contrast to the normal cornea where DPPIV activity is absent and the tear fluid where it is low, during continuous wearing of contact lenses or repeated irradiation of the cornea with UVB rays, slight DPPIV activity appeared first in the superficial layers of the corneal epithelium, while later increased activity is present in the whole epithelium.This parallels elevated DPPIV activity in the tear fluid) [Cejkova 2004]
Application in Oryctolagus cuniculus: diagnostics (the activity of DPPIV measured in the tear fluid might serve as an indicator of early corneal disorders, e.g.corneal vascularization related to contact lens wear) [Cejkova 2004]
Names used in Oryctolagus cuniculus: DPPIV [Cejkova 2004]

Protein in Felis catus: studied in [Furrer 2009]
Natural substrates and products in Felis catus: glucagon-like peptide 1 + H2O -> ? [Furrer 2009]
Inhibitors (-) in Felis catus: NVP-DPP728 (i.e. 1-[2-[5-(cyanopyridin-2-yl)amino]ethylamino]acetyl-2-cyano-(S)-pyrrolidide monohydrochloride) [Furrer 2009]
Source tissue in Felis catus: blood plasma [Furrer 2009]
Names used in Felis catus: dipeptidyl peptidase IV [Furrer 2009]; DPPIV [Furrer 2009]

Protein in Lactococcus lactis ssp. lactis: studied in [Arisoy 2018]
Substrates and products in Lactococcus lactis ssp. lactis: beta-casomorphin + H2O -> ? (food-derived opioid from milk casein, 33.4% hydrolysis at 2 mM) [Arisoy 2018]; gluteomorphin + H2O -> ? (food-derived opioid from wheat gluten, 45.7% hydrolysis at 2 mM) [Arisoy 2018]; soymorphin + H2O -> ? (food-derived opioid from soybean beta-conglycinin beta-subunit, 83.8% hydrolysis at 2 mM) [Arisoy 2018]
Subunits in Lactococcus lactis ssp. lactis: x * 87580, mass spectrometry [Arisoy 2018]
Application in Lactococcus lactis ssp. lactis: food industry (use of enzyme for degradation of food-derived opiods from milk, soybean, wheat) [Arisoy 2018]

Protein in Lactobacillus helveticus CNRZ 32: CNRZ 32 [Khalid 1990]
Substrates and products in Lactobacillus helveticus CNRZ 32: Ala-Ala-4-nitroanilide + H2O -> Ala-Ala + 4-nitroaniline (2% of the activity with Gly-Pro-4-nitroanilide) [Khalid 1990]; Ala-Pro-Gly + H2O -> Ala-Pro + Gly (11% of the activity with Gly-Pro-4-nitroanilide) [Khalid 1990]; Arg-Pro-4-nitroanilide + H2O -> Arg-Pro + 4-nitroaniline (130% of the activity with Gly-Pro-4-nitroanilide) [Khalid 1990]; Gly-Pro-4-nitroanilide + H2O -> Gly-Pro + 4-nitroaniline [Khalid 1990]

Protein in Mesocricetus auratus: studied in [Hanski 1985]
Natural substrates and products in Mesocricetus auratus: the enzyme may be involved in the initial phase of fibronectin-mediated cell spreading on collagen [Hanski 1985]
Inhibitors (-) in Mesocricetus auratus: Ala-Pro-Ala [Hanski 1985]; Ala-Pro-Gly [Hanski 1985]
Localisation in Mesocricetus auratus: cytoplasmic membrane [Hanski 1985]

Protein in Streptococcus salivarius HHT: HHT [Mineyama 1991]
Substrates and products in Streptococcus salivarius HHT: Arg-Pro-4-nitroanilide + H2O -> Arg-Pro + 4-nitroaniline (48.6% of the activity with Gly-Pro-4-nitroanilide) [Mineyama 1991]; Gly-Pro-4-nitroanilide + H2O -> Gly-Pro + 4-nitroaniline [Mineyama 1991]; Lys-Pro-4-nitroanilide + H2O -> Lys-Pro + 4-nitroaniline (48.6% of the activity with Gly-Pro-4-nitroanilide) [Mineyama 1991]; specifically hydrolyzes N-terminal X-Pro from X-Pro-4-nitroanilides [Mineyama 1991]

Substrates and products in Lactococcus lactis nTR: Ala-Ala-4-nitroanilide + H2O -> Ala-Ala + 4-nitroaniline [Yan 1992]; Arg-Pro-4-nitroanilide + H2O -> Arg-Pro + 4-nitroaniline [Yan 1992]; beta-casomorphin + H2O -> ? [Yan 1992]; Gly-L-Pro-L-Ala + H2O -> Gly-L-Pro + L-Ala [Yan 1992]; Gly-Pro-4-nitroanilide + H2O -> Gly-Pro + 4-nitroaniline [Yan 1992]

Substrates and products in Lactococcus lactis H1: Gly-Pro-4-methylcoumarin 7-amide + H2O -> Gly-Pro + 7-amino-4-methylcoumarin [Lloyd 1991]; Gly-Pro-4-nitroanilide + H2O -> Gly-Pro + 4-nitroaniline [Lloyd 1991]; Lys-Ala-4-methylcoumarin 7-amide + H2O -> Lys-Ala + 7-amino-4-methylcoumarin [Lloyd 1991]; Phe-Pro-4-methylcoumarin 7-amide + H2O -> Phe-Pro + 7-amino-4-methylcoumarin [Lloyd 1991]; Tyr-Pro-Phe-Pro-Gly-Pro-Ile + H2O -> ? [Lloyd 1991]

Protein in Aspergillus niger: dapB (Q96VT7) [Jalving 2005]
Natural substrates and products in Aspergillus niger: the enzyme is involved in protein maturation [Jalving 2005]
Localisation in Aspergillus niger: membrane (enzyme has a transmembrane domain) [Jalving 2005]
Names used in Aspergillus niger: DapB [Jalving 2005]; type IV dipeptidyl aminopeptidase [Jalving 2005]

Protein in Macaca mulatta: studied in [Biftu 2007a, Eckhardt 2007]
Inhibitors (-) in Macaca mulatta: (1S,2R,5S)-5-[3-(trifluoromethyl)-5,6-dihydro[1,2,4]triazolo[4,3-a]pyrazin-7(8H)-yl]-2-(2,4,5-trifluorophenyl)cyclohexanamine (the inhibitor has similar potency to sitagliptin and excellent pharmacokinetic properties) [Biftu 2007a]; 8-[(3R)-3-aminopiperidin-1-yl]-7-but-2-yn-1-yl-3-methyl-1-[(4-methylquinazolin-2-yl)methyl]-3,7-dihydro-1H-purine-2,6-dione (inhibition of plasma DPP-4 activity after oral administration) [Eckhardt 2007]
Source tissue in Macaca mulatta: blood plasma [Eckhardt 2007]
Names used in Macaca mulatta: DPP-4 [Eckhardt 2007]

Natural substrates and products in Lactococcus lactis P8-2-47: possible role of the enzyme seems to match the high Pro content of beta-casein [Kiefer-Partsch 1989]
Substrates and products in Lactococcus lactis P8-2-47: Ala-Pro-4-nitroanilide + H2O -> Ala-Pro + 4-nitroaniline [Kiefer-Partsch 1989]; beta-casein + H2O -> ? (cleavage of the proline-rich sequence) [Kiefer-Partsch 1989]; Gly-Pro-4-nitroanilide + H2O -> Gly-Pro + 4-nitroaniline [Kiefer-Partsch 1989]

Substrates and products in Lactococcus lactis NCDO 763: Ala-Pro-4-nitroanilide + H2O -> Ala-Pro + 4-nitroaniline [Zevaco 1990]; Arg-Pro-4-nitroanilide + H2O -> Arg-Pro + 4-nitroaniline [Zevaco 1990]; beta-casomorphin + H2O -> ? [Zevaco 1990]; Gly-Pro-4-nitroanilide + H2O -> Gly-Pro + 4-nitroaniline [Zevaco 1990]

Protein in Pseudomonas sp.: dap4 (Q6F3I7) [Ogasawara 2005]
Substrates and products in Pseudomonas sp.: Glu-Pro-4-nitroanilide + H2O -> Glu-Pro + 4-nitroaniline [Ogasawara 2005]
Cloning in Pseudomonas sp.: overexpression of a single 82000 Da and a 84000 Da isoform in Escherichia coli [Ogasawara 2005]
Names used in Pseudomonas sp.: DAP IV [Ogasawara 2005]

Protein in Mus musculus NOD/LtJ: studied in [Kim 2009]
Natural substrates and products in Mus musculus NOD/LtJ: glucagon-like peptide 1 + H2O -> ? [Kim 2009]; glucose-dependent insulinotropic peptide + H2O -> ? [Kim 2009]
Substrates and products in Mus musculus NOD/LtJ: Gly-L-Pro-7-amido-4-methylcoumarin + H2O -> Gly-L-Pro + 7-amino-4-methylcoumarin [Kim 2009]

Protein in Prevotella aurantiaca: studied in [Fteita 2017]
Function in Prevotella aurantiaca: physiological function (DPPIV plays a key role in the estradiol-regulated biofilm formation of Prevotella aurantiaca. Estradiol regulates the proliferation and biofilm formation, and these events significantly depend on DPPIV activity. Biofilm and DPPIV enzyme activity-related virulence of Prevotella aurantiaca may be inhibited, at least partly, by the disruption of quorum sensing signaling with C1-alkyl analogs of dihydroxy-2,3-pentaedione) [Fteita 2017]
Names used in Prevotella aurantiaca: DPPIV [Fteita 2017]

Protein in Pseudomonas sp. WO24: dap4 (Q6F3I7) [Ogasawara 2005]
Substrates and products in Pseudomonas sp. WO24: Glu-Pro-4-nitroanilide + H2O -> Glu-Pro + 4-nitroaniline [Ogasawara 2005]

Protein in Rattus norvegicus Wistar: Wistar [Tsai 2006]
Substrates and products in Rattus norvegicus Wistar: Gly-Pro-p-nitroanilide + H2O -> Gly-Pro + p-nitroaniline [Tsai 2006]

Protein in no activity in Cricetulus griseus: chinese hamster, ovary cells [Dobers 2000]

References:
[Khalid 1990] Khalid, N.M.; Marth, E.H. Purification and partial characterization of a prolyl-dipeptidyl aminopeptidase from Lactobacillus helveticus CNRZ 32 (1990), Appl. Environ. Microbiol., 56, 381-388.
[Tsakalidou 1997] Tsakalidou, E.; Anastasiou, R.; Papadimitriou, K.; Manopoulou, E.; Kalantzopoulos, G. Purification and characterisation of an intracellular X-prolyl-dipeptidyl aminopeptidase from Streptococus thermophilus ACA-DC 4 (1997), J. Biotechnol., 59, 203-211.
[Kiefer-Partsch 1989] Kiefer-Partsch, B.; Bockelmann, W.; Geis, A.; Teuber, M. Purification of an X-prolyl-dipeptidyl aminopeptidase from the cell wall proteolytic system of Lactococcus lactis subsp. Cremoris (1989), Appl. Microbiol. Biotechnol., 31, 75-78.
[Hanski 1985] Hanski, C.; Hihle, T.; Reutter, W. Involvement of plasma membrane dipeptidyl peptidase IV in fibronectin-mediated adhesion of cells on collagen (1985), Biol. Chem. Hoppe-Seyler, 366, 1169-1176.
[Kudo 1985] Kudo, M.; Nakamura, T.; Koyama, J. Purification and some properties of a membrane-bound dipeptidyl peptidase IV of guinea pig casein-induced intraperitoneal leukocytes (1985), J. Biochem., 97, 1211-1218.
[Mineyama 1991] Mineyama, R.; Saito, K. Purification and characterization of dipeptidyl peptidase IV from Streptococcus salivarius HHT (1991), Microbios, 68, 37-52.
[Yan 1992] Yan, T.R.; Ho, S.C.; Hou, C.L. Catalytic properties of X-prolyl dipeptidyl aminopeptidase from Lactococcus lactis subsp. cremoris nTR (1992), Biosci. Biotechnol. Biochem., 56, 704-707.
[Zevaco 1990] Zevaco, C.; Monnet, V.; Gripon, J.C. Intracellular X-prolyl dipeptidyl peptidase from Lactococcus lactis spp. lactis: purification and properties (1990), J. Appl. Bacteriol., 68, 357-366.
[Miyakawa 1994] Miyakawa, H.; Hashimoto, I.; Nakamura, T.; Ishibashi, N.; Shimamura, S.; Igoshi, K. Purification and characterization of an X-prolyl dipeptidyl aminopeptidase from Lactobacillus helveticus LHE-511 (1994), Milchwissenschaft, 49, 670-673.
[Lloyd 1991] Lloyd, R.J.; Pritchard, G.G Characterization of X-prolyl dipeptidyl aminopeptidase from Lactococcus lactis subsp. Lactis (1991), J. Gen. Microbiol., 137, 49-55.
[Dobers 2000] Dobers, J.; Grams, S.; Reutter, W.; Fan, H. Roles of cysteines in rat dipeptidyl peptidase IV/CD26 in processing and proteolytic activity (2000), Eur. J. Biochem., 267, 5093-5100.
[Owaga 2006] Owaga, Y.; Mamura, Y.; Murayama, N.; Yanoshita, R. Characterization and cDNA cloning of dipeptidyl peptidase IV from the venom of Gloydius blomhoffi brevicaudatus (2006), Comp. Biochem. Physiol. B, 145, 35-42.
[Mittal 2005] Mittal, A.; Khurana, S.; Singh, H.; Kamboj, R.C. Characterization of dipeptidylpeptidase IV (DPP IV) immobilized in Ca alginate beads (2005), Enzyme Microb. Technol., 37, 318-323.
[Cejkova 2004] Cejkova, J.; Zvarova, Z.; Cejka, C. Dipeptidyl peptidase IV (DPPIV) activity in the tear fluid as an indicator of the severity of corneal injury: a histochemical and biochemical study (2004), Histol. Histopathol., 19, 669-676.
[Chihara 2005] Chihara, C.J.; Song, C.; LaMonte, G.; Fetalvero, K.; Hinchman, K.; Phan, H.; Pineda, M.; Robinson, K.; Schneider, G.P. Identification and partial characterization of the enzyme of omega: one of five putative DPP IV genes in Drosophila melanogaster (2005), J. Insect Sci., 5, 26.
[Jalving 2005] Jalving, R.; Godefrooij, J.; Veen, W.J.; van Ooyen, A.J.; Schaap, P.J. Characterisation of the Aspergillus niger dapB gene, which encodes a novel fungal type IV dipeptidyl aminopeptidase (2005), Mol. Genet. Genomics, 273, 319-325.
[Ogasawara 2005] Ogasawara, W.; Tanaka, C.; Suzuki, M.; Kobayashi, G.; Ogawa, Y.; Okada, H.; Morikawa, Y. Isoforms of dipeptidyl aminopeptidase IV from Pseudomonas sp. WO24: role of the signal sequence and overexpression in Escherichia coli (2005), Protein Expr. Purif., 41, 241-251.
[Tsai 2006] Tsai, T.Y.; Coumar, M.S.; Hsu, T.; Hsieh, H.P.; Chien, C.H.; Chen, C.T.; Chang, C.N.; Lo, Y.K.; Wu, S.H.; Huang, C.Y.; Huang, Y.W.; Wang, M.H.; Wu, H.Y.; Lee, H.J.; Chen, X.; Chao, Y.S.; Jiaang, W.T. Substituted pyrrolidine-2,4-dicarboxylic acid amides as potent dipeptidyl peptidase IV inhibitors (2006), Bioorg. Med. Chem. Lett., 16, 3268-3272.
[Biftu 2007a] Biftu, T.; Scapin, G.; Singh, S.; Feng, D.; Becker, J.W.; Eiermann, G.; He, H.; Lyons, K.; Patel, S.; Petrov, A.; Sinha-Roy, R.; Zhang, B.; Wu, J.; Zhang, X.; Doss, G.A.; Thornberry, N.A.; Weber, A.E. Rational design of a novel, potent, and orally bioavailable cyclohexylamine DPP-4 inhibitor by application of molecular modeling and X-ray crystallography of sitagliptin (2007), Bioorg. Med. Chem. Lett., 17, 3384-3387.
[Eckhardt 2007] Eckhardt, M.; Langkopf, E.; Mark, M.; Tadayyon, M.; Thomas, L.; Nar, H.; Pfrengle, W.; Guth, B.; Lotz, R.; Sieger, P.; Fuchs, H.; Himmelsbach, F. 8-(3-(R)-aminopiperidin-1-yl)-7-but-2-ynyl-3-methyl-1-(4-methyl-quinazolin-2-ylmethyl)-3,7-dihydropurine-2,6-dione (BI 1356), a highly potent, selective, long-acting, and orally bioavailable DPP-4 inhibitor for the treatment of type 2 diabetes (2007), J. Med. Chem., 50, 6450-6453.
[Kim 2009] Kim, S.J.; Nian, C.; Doudet, D.J.; McIntosh, C.H. Dipeptidyl peptidase IV inhibition with MK0431 improves islet graft survival in diabetic NOD mice partially via T-cell modulation (2009), Diabetes, 58, 641-651.
[Lee 2008] Lee, B.; Shi, L.; Kassel, D.B.; Asakawa, T.; Takeuchi, K.; Christopher, R.J. Pharmacokinetic, pharmacodynamic, and efficacy profiles of alogliptin, a novel inhibitor of dipeptidyl peptidase-4, in rats, dogs, and monkeys (2008), Eur. J. Pharmacol., 589, 306-314.
[Kadar 2009] Kadar, E.P.; Wujcik, C.E. Remediation of undesirable secondary interactions encountered in hydrophilic interaction chromatography during development of a quantitative LC-MS/MS assay for a dipeptidyl peptidase IV (DPP-IV) inhibitor in monkey serum (2009), J. Chromatogr. B, 877, 471-476.
[Furrer 2009] Furrer, D.; Kaufmann, K.; Tschuor, F.; Reusch, C.E.; Lutz, T.A. The dipeptidyl peptidase IV inhibitor NVP-DPP728 reduces plasma glucagon concentration in cats (2009), Vet. J., 183, 355-357.
[Merchant 2009] Merchant, M.; Monroe, C.; Falconi, R. Dipeptidyl peptidase IV activity in the blood of the American alligator (Alligator mississippiensis) (2009), Comp. Biochem. Physiol. B, 154, 341-345.
[Cooper 2009] Cooper, K.G.; Woods, J.P. Secreted dipeptidyl peptidase IV activity in the dimorphic fungal pathogen Histoplasma capsulatum (2009), Infect. Immun., 77, 2447-2454.
[Merchant 2010] Merchant, M.; Mead, S.; McAdon, C.; McFatter, J.; Wasilewski, J. Identification and characterization of dipeptidyl peptidase IV enzyme activity in the American crocodile (Crocodylus acutus) (2010), Vet. Immunol. Immunopathol., 136, 28-33.
[Juarez-Montiel 2014] Juarez-Montiel, M.; Ibarra, J.A.; Chavez-Camarillo, G.; Hernandez-Rodriguez, C.; Villa-Tanaca, L. Molecular cloning and heterologous expression in Pichia pastoris of X-prolyl-dipeptidyl aminopeptidase from basidiomycete Ustilago maydis (2014), Appl. Biochem. Biotechnol., 172, 2530-2539.
[Fteita 2017] Fteita, D.; Musrati, A.A.; Koenoenen, E.; Ma, X.; Guersoy, M.; Peurla, M.; Soederling, E.; Sintim, H.O.; Guersoy, U.K. Dipeptidyl peptidase IV and quorum sensing signaling in biofilm-related virulence of Prevotella aurantiaca (2017), Anaerobe, 48, 152-159 .
[Arisoy 2018] Arisoy, S.; Uestuen-Aytekin, O. Hydrolysis of food-derived opioids by dipeptidyl peptidase IV from Lactococcus lactis spp. lactis (2018), Food Res. Int., 111, 574-581 .
[Roppongi 2018] Roppongi, S.; Suzuki, Y.; Tateoka, C.; Fujimoto, M.; Morisawa, S.; Iizuka, I.; Nakamura, A.; Honma, N.; Shida, Y.; Ogasawara, W.; Tanaka, N.; Sakamoto, Y.; Nonaka, T. Crystal structures of a bacterial dipeptidyl peptidase IV reveal a novel substrate recognition mechanism distinct from that of mammalian orthologues (2018), Sci. Rep., 8, 2714 .